Organism: Homo sapiens

Regulation collected from pathway and interaction resources:
1. WNT3A (Protein Wnt-3a) acts on [this complex] [CellChatDB, CellPhoneDB, Guide2Pharma, ICELLNET; PMID 21128903, 21665003, 23209147, 24032637, 35303793]
2. WNT4 (Protein Wnt-4) acts on [this complex] [CellChatDB, CellPhoneDB, Guide2Pharma, HPMR, ICELLNET; PMID 15265686, 21541287, 23209147, 24032637, 35303793]
3. WNT10B (Protein Wnt-10b) acts on [this complex] [CellChatDB, Cellinker, ICELLNET; PMID 23209147, 30594556]
4. WNT5A (Protein Wnt-5a) acts on [this complex] [CellPhoneDB, ICELLNET; PMID 24032637, 35303793]
5. WNT1 (Proto-oncogene Wnt-1) acts on [this complex] [CellChatDB, CellPhoneDB, Cellinker; PMID 23209147]
6. WNT10A (Protein Wnt-10a) acts on [this complex] [CellChatDB, Cellinker; PMID 23209147]
7. WNT16 (Protein Wnt-16) acts on [this complex] [CellChatDB, CellPhoneDB, Cellinker; PMID 23209147]
8. WNT2 (Protein Wnt-2) acts on [this complex] [CellChatDB, CellPhoneDB, Cellinker; PMID 23209147]
9. WNT2B (Protein Wnt-2b) acts on [this complex] [CellChatDB, CellPhoneDB, Cellinker; PMID 23209147]
10. WNT3 (Proto-oncogene Wnt-3) acts on [this complex] [CellChatDB, CellPhoneDB, Cellinker; PMID 23209147]
11. WNT5B (Protein Wnt-5b) acts on [this complex] [CellPhoneDB, ICELLNET; PMID 34017835]
12. WNT6 (Protein Wnt-6) acts on [this complex] [CellChatDB, CellPhoneDB, Cellinker; PMID 23209147]
13. WNT7A (Protein Wnt-7a) acts on [this complex] [CellChatDB, CellPhoneDB, Cellinker; PMID 23209147]
14. WNT7B (Protein Wnt-7b) acts on [this complex] [CellChatDB, CellPhoneDB, Cellinker; PMID 23209147]
15. WNT8A (Protein Wnt-8a) acts on [this complex] [CellChatDB, CellPhoneDB, Cellinker; PMID 23209147]
16. WNT8B (Protein Wnt-8b) acts on [this complex] [CellChatDB, CellPhoneDB, Cellinker; PMID 23209147]
17. WNT9A (Protein Wnt-9a) acts on [this complex] [CellChatDB, CellPhoneDB, Cellinker; PMID 23209147]
18. WNT9B (Protein Wnt-9b) acts on [this complex] [CellChatDB, CellPhoneDB, Cellinker; PMID 23209147]
19. Signalling regulators without a cited paper, each inhibits [this complex]: APCDD1, RNF43, ZNRF3 [CellChatDB-cofactors]
20. Signalling regulators without a cited paper, each activates [this complex]: BAMBI [CellChatDB-cofactors]

Intercellular roles and location: adhesion, cell adhesion, cell surface, cell surface ligand, plasma membrane, receptor, transmembrane

Target: FZD6+LRP6
Identifier: complex of O60353_O75581